CadR-PbrR - Burkholderia
Burkholderia, RegPrecise 3

Biological process: Lead resistance; Cadmium resistance
Effector: Lead ion, (Pb2+); Cadmium, ion (Cd2+)
Regulator family: MerR
Regulator type: Transcription factor
Regulation mode: activator
Genomes: Burkholderia mallei ATCC 23344 (1 genes); Burkholderia xenovorans LB400 (21 genes); Burkholderia vietnamiensis G4 (1 genes); Burkholderia pseudomallei K96243 (1 genes); Burkholderia cepacia AMMD (1 genes); Burkholderia sp. 383 (1 genes); Burkholderia glumae BGR1 (1 genes)
Most common sites: ACCTTATAGTAGCTTTATAGT, ACCTTGTAGTGGCTTCAGGGT, ACCTTGTAGTGACTACAAGGT, ACCTTGTAGTGGCTTCAAGGT, ACCTTGAAGTGGCTTCAGGGT

Regulated gene orthologs, most conserved first:
- cadA (Lead, cadmium, zinc and mercury transporting ATPase (EC 3.6.3.3)): 7 of 7 genomes (BMA2976, Bxe_A4439, Bcep1808_0131, BPSL3378, Bamb_0114, Bcep18194_A3304, bglu_1g00910)
- czcD (Co/Zn/Cd efflux protein): 1 of 7 genomes (Bxe_C0391)
- lspA (Lipoprotein signal peptidase (EC 3.4.23.36)): 1 of 7 genomes (Bxe_C0390)
- tnpA (Transposase): 1 of 7 genomes (Bxe_C0389)
